BRCC3: pathway-derived functional interactions
Reactome functional interaction network. Organism: Homo sapiens.

- BRCC3 acts on [catalysis, shared input] SUMO2, UBE2I.
- BRCC3 is acted on by [catalysis, same complex, shared input] CHEK2.
- BRCC3 is acted on by [catalysis] RNF4.
- BRCC3 is functionally linked, without direction, to [same complex, shared input] ABRAXAS1, ATM, BABAM1, BABAM2, BARD1, BRCA1, H2AX, H3-4, H4C1, HERC2, KAT5, MDC1, MRE11, NBN, NSD2, PIAS4, RAD50, RNF168, RNF8, TP53BP1, UBE2N, UBE2V2, UIMC1.
- BRCC3 is functionally linked, without direction, to [same complex] ABRAXAS2, NLRP3.
- BRCC3 is functionally linked, without direction, to [shared input] PAXIP1, RIF1, RPS27A, UBA52, UBB, UBC.